T Cell Myc-tabolism
T Cell Myc-tabolism. Jeffrey C. Rathmell. Immunity. ;35(6):845-846. PMC3267318, F1

T cell activation leads to increased glucose, glutamine, and mitochondrial oxidative metabolism that are essential for cell growth and proliferation. Data presented by shows Myc plays a key role in upregulation of glucose, glutamine, and polyamine metabolism. In addition, the Akt-mTOR pathway promotes posttranslational events in aerobic glycolysis, and ERRα may play a role in regulating mitochondrial metabolism in T cell activation.
